Organisms with evidence: Mycobacterium tuberculosis H37Rv, Rhodococcus (subgen. Prescottella) equi, Rhodococcus jostii RHA1, Rhodococcus rhodochrous, Saccharomyces cerevisiae, Homo sapiens, Rhodococcus equi 103S, Rhodococcus sp. SQ1, Comamonas testosteroni, Salmonella enterica subsp. enterica serovar Typhimurium str. LT2
Source: MetaCyc
The source copy stores no step order; order and directions below are inferred from shared metabolites.

Steps:
1. cholesterol + NAD+ <=> cholest-5-en-3-one + NADH + H+ (EC 1.1.1.145)
   enzyme: cholesterol dehydrogenase [Mycobacterium tuberculosis], encoded by hsdD (Rv1106c); located in cytosol
2. cholest-5-en-3-one => cholest-4-en-3-one (EC 5.3.3.1)
   enzyme: cholest-5-en-3-one isomerase [Mycobacterium tuberculosis], encoded by hsdD (Rv1106c); located in cytosol
   enzyme: cholestenone isomerase [Rhodococcus equi], encoded by choB (P22637)
3. cholest-4-en-3-one + oxygen + 2 reduced ferredoxin [iron-sulfur] cluster + 2 H+ => (25R)-26-hydroxycholest-4-en-3-one + H2O + 2 oxidized ferredoxin [iron-sulfur] cluster
   enzyme: cholest-4-en-3-one C26 monooxygenase [(25R)-3-oxocholest-4-en-26-oate forming] [Mycobacterium tuberculosis], encoded by cyp142 (Rv3518c); located in inner membrane (sensu Actinobacteria), cell wall (sensu Actinobacteria)
4. (25R)-26-hydroxycholest-4-en-3-one + 2 reduced ferredoxin [iron-sulfur] cluster + 2 H+ + oxygen => (25R)-26-oxocholest-4-en-3-one + 2 oxidized ferredoxin [iron-sulfur] cluster + 2 H2O
   enzyme: cholest-4-en-3-one C26 monooxygenase [(25R)-3-oxocholest-4-en-26-oate forming] [Mycobacterium tuberculosis], encoded by cyp142 (Rv3518c); located in inner membrane (sensu Actinobacteria), cell wall (sensu Actinobacteria)
5. (25R)-26-oxocholest-4-en-3-one + 2 reduced ferredoxin [iron-sulfur] cluster + oxygen + H+ => (25R)-3-oxocholest-4-en-26-oate + 2 oxidized ferredoxin [iron-sulfur] cluster + H2O
   enzyme: cholest-4-en-3-one C26 monooxygenase [(25R)-3-oxocholest-4-en-26-oate forming] [Mycobacterium tuberculosis], encoded by cyp142 (Rv3518c); located in inner membrane (sensu Actinobacteria), cell wall (sensu Actinobacteria)
6. (25R)-3-oxocholest-4-en-26-oate + ATP + coenzyme A => (25R)-3-oxocholest-4-en-26-oyl-CoA + AMP + diphosphate (EC 6.2.1.42)
   enzyme: (25R)-3-oxocholest-4-en-26-oate--CoA ligase [Mycobacterium tuberculosis], encoded by fadD19 (Rv3515c)
7. (25R)-3-oxocholest-4-en-26-oyl-CoA <=> (25S)-3-oxocholest-4-en-26-oyl-CoA (EC 5.1.99.4)
   enzyme: (25S)-3-oxocholest-4-en-26-oyl-CoA racemase [Mycobacterium tuberculosis], encoded by mcr (Rv1143); located in cytosol
8. cholest-4-en-3-one + oxygen + 2 reduced ferredoxin [iron-sulfur] cluster + 2 H+ => (25S)-26-hydroxycholest-4-en-3-one + H2O + 2 oxidized ferredoxin [iron-sulfur] cluster (EC 1.14.13.141)
   enzyme: cholest-4-en-3-one 26-monooxygenase [Mycobacterium tuberculosis], encoded by cyp125 (Rv3545c)
   enzyme: cholest-4-en-3-one 26-monooxygenase [Rhodococcus jostii], encoded by cyp125 (RHA1_ro04679)
   follows step 2
9. (25S)-26-hydroxycholest-4-en-3-one + 2 reduced ferredoxin [iron-sulfur] cluster + 2 H+ + oxygen => (25S)-26-oxocholest-4-en-3-one + 2 oxidized ferredoxin [iron-sulfur] cluster + 2 H2O (EC 1.1.1)
   enzyme: cholest-4-en-3-one 26-monooxygenase [Mycobacterium tuberculosis], encoded by cyp125 (Rv3545c)
   enzyme: cholest-4-en-3-one 26-monooxygenase [Rhodococcus jostii], encoded by cyp125 (RHA1_ro04679)
10. (25S)-26-oxocholest-4-en-3-one + 2 reduced ferredoxin [iron-sulfur] cluster + oxygen + H+ => (25S)-3-oxocholest-4-en-26-oate + 2 oxidized ferredoxin [iron-sulfur] cluster + H2O (EC 1.2.1)
   enzyme: cholest-4-en-3-one 26-monooxygenase [Mycobacterium tuberculosis], encoded by cyp125 (Rv3545c)
   enzyme: cholest-4-en-3-one 26-monooxygenase [Rhodococcus jostii], encoded by cyp125 (RHA1_ro04679)
11. (25S)-3-oxocholest-4-en-26-oate + ATP + coenzyme A => (25S)-3-oxocholest-4-en-26-oyl-CoA + AMP + diphosphate (EC 6.2.1.42)
   enzyme: 3-oxocholest-4-en-26-oate–CoA ligase [Rhodococcus rhodochrous], encoded by fadD19 (E3UUE6)
   enzyme: (25S)-3-oxocholest-4-en-26-oate--CoA ligase [Mycobacterium tuberculosis], encoded by fadD19 (Rv3515c)
   enzyme: acyl-CoA synthetase [Saccharomyces cerevisiae], encoded by FAA2 (YER015W); located in peroxisomal membrane
12. (25S)-3-oxocholest-4-en-26-oyl-CoA + an oxidized unknown electron carrier => 3-oxocholest-4,24-dien-26-oyl-CoA + a reduced unknown electron carrier (EC 1.3.99.-)
   enzyme: 3-oxocholest-4-en-26-oyl-CoA dehydrogenase [Mycobacterium tuberculosis], encoded by ChsE5 (Rv3505) + ChsE4 (Rv3504); cofactors: FAD
   follows step 7
13. 3-oxocholest-4,24-dien-26-oyl-CoA + H2O => 24-hydroxy-3-oxocholest-4-en-26-oyl-CoA (EC 4.2.1.-)
   enzyme: 3-oxocholest-4,24-dien-26-oyl-CoA hydratase [Mycobacterium tuberculosis], encoded by echA19 (Rv3516)
14. 24-hydroxy-3-oxocholest-4-en-26-oyl-CoA + NAD+ => 3,24-dioxocholest-4-en-26-oyl-CoA + NADH + H+ (EC 1.1.1.35)
   no enzyme is linked to this step in the database
15. 3,24-dioxocholest-4-en-26-oyl-CoA + coenzyme A => 3-oxochol-4-en-24-oyl-CoA + propanoyl-CoA (EC 2.3.1.176)
   enzyme: 3,24-dioxocholest-4-en-27-oyl-CoA:coenzyme A propanoyl-transferase [Mycobacterium tuberculosis], encoded by fadA5 (Rv3546)
16. 3-oxochol-4-en-24-oyl-CoA + an oxidized unknown electron carrier => 3-oxochol-4,22-dien-24-oyl-CoA + a reduced unknown electron carrier (EC 1.3.99.-)
   enzyme: 3-oxochol-4-en-24-oyl-CoA dehydrogenase [Mycobacterium tuberculosis], encoded by ChsE3 (Rv3573c); cofactors: FAD
17. 3-oxochol-4,22-dien-24-oyl-CoA + H2O => 22-hydroxy-3-oxochol-4-en-24-oyl-CoA (EC 4.2.1.-)
   enzyme: 3-oxochol-4,22-dien-24-oyl-CoA hydratase, gene not recorded
18. 22-hydroxy-3-oxochol-4-en-24-oyl-CoA + NAD+ => 3,22-dioxochol-4-en-24-oyl-CoA + NADH + H+ (EC 1.1.1.-)
   no enzyme is linked to this step in the database
19. 3,22-dioxochol-4-en-24-oyl-CoA + coenzyme A => 3-oxo-4-pregnene-20-carboxyl-CoA + acetyl-CoA (EC 2.3.1.16)
   enzyme: 3-ketoacyl-CoA thiolase, peroxisomal [Homo sapiens], encoded by ACAA1 (P09110); located in peroxisome
   enzyme: 3,22-dioxochol-4-en-24-oyl-CoA:coenzyme A acetyl-transferase [Mycobacterium tuberculosis], encoded by fadA5 (Rv3546); inhibited by coenzyme A (competitive)
   enzyme: 3-oxoacyl CoA thiolase [Saccharomyces cerevisiae], encoded by POT1 (YIL160C)
20. 3-oxo-4-pregnene-20-carboxyl-CoA + an oxidized unknown electron carrier => 3-oxo-4,17-pregnadiene-20-carboxyl-CoA + a reduced unknown electron carrier (EC 1.3.99.-)
   enzyme: 3-oxo-23,24-bisnorchol-4-en-22-oyl-CoA dehydrogenase [Rhodococcus equi], encoded by chsE2 (E4WCW6) + chsE1 (E4WCW5)
   enzyme: 3-oxo-23,24-bisnorchol-4-en-22-oyl-CoA dehydrogenase [Mycobacterium tuberculosis], encoded by chsE2 (Rv3543c) + chsE1 (Rv3544c)
21. 3-oxo-4,17-pregnadiene-20-carboxyl-CoA + H2O => 17-hydroxy-3-oxo-4-pregnane-20-carboxyl-CoA (EC 4.2.1.-)
   enzyme: 3-oxo-23,24-bisnorchol-4,17(20)-dien-22-oyl-CoA hydratase [Rhodococcus equi], encoded by chsH2 (E4WCW8) + chsH1 (E4WCW7)
   enzyme: 3-oxo-23,24-bisnorchol-4,17(20)-dien-22-oyl-CoA hydratase [Mycobacterium tuberculosis], encoded by chsH2 (Rv3542c) + chsH1 (Rv3541c)
22. 17-hydroxy-3-oxo-4-pregnane-20-carboxyl-CoA => androst-4-ene-3,17-dione + propanoyl-CoA (EC 2.3.1.-)
   enzyme: 3-oxo-23,24-bisnorchol-4-en-17-ol-22-oyl-CoA lyase [Rhodococcus equi], encoded by ltp2 (E4WCW9)
   enzyme: 3-oxo-23,24-bisnorchol-4-en-17-ol-22-oyl-CoA lyase [Mycobacterium tuberculosis], encoded by ltp2 (Rv3540c)
23. androst-4-ene-3,17-dione + an oxidized unknown electron carrier => androsta-1,4-diene-3,17-dione + a reduced unknown electron carrier (EC 1.3.99.4)
   enzyme: androst-4-en-3,17-dione Δ1-dehydrogenase [Rhodococcus sp. SQ1], encoded by kstD1 (Q9RA02)
   enzyme: androst-4-en-3,17-dione 1-dehydrogenase [Mycobacterium tuberculosis], encoded by kstD (Rv3537); activated by 17-β-hydroxy-5-α-androstan-3-one
   enzyme: androst-4-en-3,17-dione 1-dehydrogenase [Comamonas testosteroni], encoded by tesH (Q7WSH6)
24. androsta-1,4-diene-3,17-dione + oxygen + 2 reduced ferredoxin [iron-sulfur] cluster + 2 H+ => 9α-hydroxyandrosta-1,4-diene-3,17-dione + 2 oxidized ferredoxin [iron-sulfur] cluster + H2O (EC 1.14.15.30)
   enzyme: 1,4-androstadiene-3,17-dione 9α-hydroxylase [Mycobacterium tuberculosis], encoded by kshA (Rv3526); cofactors: a [2Fe-2S] iron-sulfur cluster, a Rieske [2Fe-2S] iron-sulfur cluster, FAD, Fe2+
   enzyme: androsta-1,4-diene-3,17-dione 9α-hydroxylase [Rhodococcus rhodochrous], encoded by kshA (B6V6V5); cofactors: a [2Fe-2S] iron-sulfur cluster, a Rieske [2Fe-2S] iron-sulfur cluster, FAD, Fe2+; inhibited by Zn2+, o-phenanthroline
   enzyme: 3-ketosteroid 9α-hydroxylase [Comamonas testosteroni], encoded by ORF17 (Q7WSH4)
25. 9α-hydroxyandrosta-1,4-diene-3,17-dione => 3-hydroxy-9,10-secoandrosta-1,3,5(10)-triene-9,17-dione (spontaneous)
26. 3-hydroxy-9,10-secoandrosta-1,3,5(10)-triene-9,17-dione + oxygen + FMNH2 => H+ + 3,4-dihydroxy-9,10-secoandrosta-1,3,5(10)-triene-9,17-dione + H2O + FMN (EC 1.14.14.12)
   enzyme: 3-hydroxy-9,10-seconandrost-1,3,5(10)-triene-9,17-dione 4-monooxygenase [Rhodococcus jostii], encoded by hsaA (RHA1_ro04539)
   enzyme: 3-hydroxy-9,10-seconandrost-1,3,5(10)-triene-9,17-dione 4-monooxygenase [Mycobacterium tuberculosis], encoded by hsaA (Rv3570c)
27. 3,4-dihydroxy-9,10-secoandrosta-1,3,5(10)-triene-9,17-dione + oxygen => H+ + (1E,2Z)-3-hydroxy-5,9,17-trioxo-4,5:9,10-disecoandrosta-1 (10),2-dien-4-oate (EC 1.13.11.25)
   enzyme: 3,4-dihydroxy-9,10-secoandrosta-1,3,5(10)-triene-9,17-dione 4,5-dioxygenase [Mycobacterium tuberculosis], encoded by hsaC (Rv3568c); cofactors: Fe2+
   enzyme: 3,4-dihydroxy-9,10-secoandrosta-1,3,5(10)-triene-9,17-dione 4,5-dioxygenase [Comamonas testosteroni], encoded by tesB (Q9FAE3)
   enzyme: 3,4-dihydroxy-9,10-secoandrosta-1,3,5(10)-triene-9,17-dione 4,5-dioxygenase [Rhodococcus jostii], encoded by hsaC (RHA1_ro04541)
28. (1E,2Z)-3-hydroxy-5,9,17-trioxo-4,5:9,10-disecoandrosta-1 (10),2-dien-4-oate + H2O => 3-[(3aS,4S,7aS)-7a-methyl-1,5-dioxo-octahydro-1H-inden-4-yl]propanoate + (2Z,4Z)-2-hydroxyhexa-2,4-dienoate + H+ (EC 3.7.1.17)
   enzyme: 4,5-9,10-diseco-3-hydroxy-5,9,17-trioxoandrosta-1(10),2-diene-4-oate hydrolase [Comamonas testosteroni], encoded by tesD (Q83VZ6)
   enzyme: 4,5-9,10-diseco-3-hydroxy-5,9,17-trioxoandrosta-1(10),2-diene-4-oate hydrolase [Rhodococcus jostii], encoded by hsaD (RHA1_ro04540)
   enzyme: 4,5-9,10-diseco-3-hydroxy-5,9,17-trioxoandrosta-1(10),2-diene-4-oate hydrolase [Mycobacterium tuberculosis], encoded by hsaD (Rv3569c)
29. 3-[(3aS,4S,7aS)-7a-methyl-1,5-dioxo-octahydro-1H-inden-4-yl]propanoate + ATP + coenzyme A => 3-[(3aS,4S,7aS)-7a-methyl-1,5-dioxo-octahydro-1H-inden-4-yl]propanoyl-CoA + AMP + diphosphate (EC 6.2.1.41)
   enzyme: acyl-CoA synthetase [Saccharomyces cerevisiae], encoded by FAA2 (YER015W); located in peroxisomal membrane
   enzyme: 3-[(3aS,4S,7aS)-7a-methyl-1,5-dioxo-octahydro-1H-inden-4-yl]propanoyl:CoA ligase [Rhodococcus jostii], encoded by fadD3 (RHA1_ro04595)
   enzyme: 3-[(3aS,4S,7aS)-7a-methyl-1,5-dioxo-octahydro-1H-inden-4-yl]propanoyl:CoA ligase [Mycobacterium tuberculosis], encoded by fadD3 (Rv3561)
30. 3-[(3aS,4S,7aS)-7a-methyl-1,5-dioxo-octahydro-1H-inden-4-yl]propanoyl-CoA + NADPH + H+ <=> 5-hydroxy-3-[(3aS,4S,5R,7aS)-7a-methyl-1,5-dioxo-octahydro-1H-inden-4-yl]propanoyl-CoA + NADP+ (EC 1.1.1.145)
   enzyme: 3-[(3aS,4S,7aS)-7a-methyl-1,5-dioxo-octahydro-1H-inden-4-yl]propanoyl-CoA reductase [Mycobacterium tuberculosis], encoded by ipdF (Rv3559c); located in cytosol
31. 5-hydroxy-3-[(3aS,4S,5R,7aS)-7a-methyl-1,5-dioxo-octahydro-1H-inden-4-yl]propanoyl-CoA + an oxidized unknown electron carrier => (2E)-3-[(3aS,4S,5R,7aS)-5-hydroxy-7a-methyl-1-oxo-octahydro-1H-inden-4-yl]prop-2-enoyl-CoA + a reduced unknown electron carrier (EC 1.3.99.-)
   enzyme: 5-hydroxy-3-[(3aS,4S,5R,7aS)-7a-methyl-1,5-dioxo-octahydro-1H-inden-4-yl]propanoyl-CoA dehydrogenase [Rhodococcus equi], encoded by fadE30 (E4WD16)
   enzyme: 5-hydroxy-3-[(3aS,4S,5R,7aS)-7a-methyl-1,5-dioxo-octahydro-1H-inden-4-yl]propanoyl-CoA dehydrogenase [Mycobacterium tuberculosis], encoded by fadE30 (Rv3560c)
32. (2E)-3-[(3aS,4S,5R,7aS)-5-hydroxy-7a-methyl-1-oxo-octahydro-1H-inden-4-yl]prop-2-enoyl-CoA + H2O => 3-[(3aS,4S,5R,7aS)-5-hydroxy-7a-methyl-1-oxo-octahydro-1H-inden-4-yl]-3-hydroxypropanoyl-CoA (EC 4.2.1.-)
   enzyme: (2E)-3-[(3aS,4S,5R,7aS)-5-hydroxy-7a-methyl-1-oxo-octahydro-1H-inden-4-yl]prop-2-enoate hydratase, gene not recorded
33. 3-[(3aS,4S,5R,7aS)-5-hydroxy-7a-methyl-1-oxo-octahydro-1H-inden-4-yl]-3-hydroxypropanoyl-CoA + NAD+ => 3-[(3aS,4S,5R,7aS)-5-hydroxy-7a-methyl-1-oxo-octahydro-1H-inden-4-yl]-3-oxopropanoyl-CoA + NADH + H+ (EC 1.1.1.35)
   enzyme: 3-[(3aS,4S,5R,7aS)-5-hydroxy-7a-methyl-1-oxo-octahydro-1H-inden-4-yl]-3-hydroxypropanoate dehydrogenase, gene not recorded
34. 3-[(3aS,4S,5R,7aS)-5-hydroxy-7a-methyl-1-oxo-octahydro-1H-inden-4-yl]-3-oxopropanoyl-CoA + coenzyme A => 3-[(3aS,4S,5R,7aS)-5-hydroxy-7a-methyl-1-oxo-octahydro-1H-indene-4-carboxyl-CoA + acetyl-CoA (EC 2.3.1.16)
   enzyme: 3-[(3aS,4S,5R,7aS)-5-hydroxy-7a-methyl-1-oxo-octahydro-1H-inden-4-yl]-3-oxopropanoyl-CoA hydrolase, gene not recorded
35. 3-[(3aS,4S,5R,7aS)-5-hydroxy-7a-methyl-1-oxo-octahydro-1H-indene-4-carboxyl-CoA + NAD+ => (5R,7aS)-5-hydroxy-7a-methyl-1-oxo-3,5,6,7-tetrahydro-2H-indene-4-carboxyl-CoA + NADH + H+ (EC 1.3.1.-)
   enzyme: 3-[(3aS,4S,5R,7aS)-5-hydroxy-7a-methyl-1-oxo-octahydro-1H-indene-4-carboxyl-CoA dehydrogenase [Mycobacterium tuberculosis], encoded by ipdC (Rv3553); located in cytosol, inner membrane (sensu Actinobacteria)
36. (5R,7aS)-5-hydroxy-7a-methyl-1-oxo-3,5,6,7-tetrahydro-2H-indene-4-carboxyl-CoA + NAD+ => (5R,7aS)-7a-methyl-1,5-dioxo-3,5,6,7-tetrahydro-2H-indene-4-carboxyl-CoA + NADH + H+ (EC 1.1.1.-)
   enzyme: 5-hydroxy-7a-methyl-1-oxo-3,5,6,7-tetrahydro-2H-indene-4-carboxyl-CoA dehydrogenase [Mycobacterium tuberculosis], encoded by ipdF (Rv3559c); located in cytosol
37. (5R,7aS)-7a-methyl-1,5-dioxo-3,5,6,7-tetrahydro-2H-indene-4-carboxyl-CoA + H2O => (3R)-2-(2-carboxyethyl)-3-methyl-6-oxocyclohex-1-ene-1-carboxyl-CoA + H+ (EC 4.1.99.-)
   enzyme: (5R,7aS)-7a-methyl-1,5-dioxo-3,5,6,7-tetrahydro-2H-indene-4-carboxyl-CoA hydrolase [Mycobacterium tuberculosis], encoded by echA20 (Rv3550); located in cytosol
38. (3R)-2-(2-carboxyethyl)-3-methyl-6-oxocyclohex-1-ene-1-carboxyl-CoA + H2O => 9-carboxy-6-methyl-3,7-dioxononanoyl-CoA (EC 4.1.99.-)
   enzyme: (3R)-2-(2-carboxyethyl)-3-methyl-6-oxocyclohex-1-ene-1-carboxyl-CoA hydrolase [Mycobacterium tuberculosis], encoded by ipdB (Rv3552) + ipdA (Rv3551)
39. 9-carboxy-6-methyl-3,7-dioxononanoyl-CoA + coenzyme A => 7-carboxy-4-methyl-5-oxoheptanoyl-CoA + acetyl-CoA (EC 2.3.1.16)
   enzyme: 9-carboxy-5-methyl-4,8-dioxononanoyl-CoA thiolase [Mycobacterium tuberculosis], encoded by fadA6 (Rv3556c); located in cytosol
40. 7-carboxy-4-methyl-5-oxoheptanoyl-CoA + an oxidized electron-transfer flavoprotein + H+ => (2E)-7-carboxy-4-methyl-5-oxohept-2-enoyl-CoA + a reduced electron-transfer flavoprotein (EC 1.3.8.-)
   enzyme: 7-carboxy-5-methyl-4-oxoheptanoyl-CoA dehydrogenase [Mycobacterium tuberculosis], encoded by fadE32 (P96845); located in cytosol
41. (2E)-7-carboxy-4-methyl-5-oxohept-2-enoyl-CoA + H2O => (3R)-7-carboxy-3-hydroxy-4-methyl-5-oxoheptanoyl-CoA (EC 4.2.1.119)
   no enzyme is linked to this step in the database
42. (3R)-7-carboxy-3-hydroxy-4-methyl-5-oxoheptanoyl-CoA + NAD+ => 7-carboxy-4-methyl-3,5-dioxoheptanoyl-CoA + NADH + H+ (EC 1.1.1.35)
   no enzyme is linked to this step in the database
43. 7-carboxy-4-methyl-3,5-dioxoheptanoyl-CoA + coenzyme A => 5-carboxy-2-methyl-3-oxopentanoyl-CoA + acetyl-CoA (EC 2.3.1.16)
   no enzyme is linked to this step in the database
44. 5-carboxy-2-methyl-3-oxopentanoyl-CoA + coenzyme A => succinyl-CoA + propanoyl-CoA (EC 2.3.1.-)
   no enzyme is linked to this step in the database
45. propanoyl-CoA + NADH + H+ <=> 1-propanal + coenzyme A + NAD+ (EC 1.2.1.87)
   enzyme: CoA-dependent propionaldehyde dehydrogenase [Salmonella enterica], encoded by pduP (STM2051)
   enzyme: propanal dehydrogenase [Rhodococcus jostii], encoded by hsaG (RHA1_ro04534)
   enzyme: propanal dehydrogenase [Mycobacterium tuberculosis], encoded by hsaG (Rv3535c)
   enzyme: propanal dehydrogenase [Comamonas testosteroni], encoded by tesF (Q83VZ4)
   enzyme: propanal dehydrogenase, gene not recorded (protein acetaldehyde dehydrogenase)
   follows step 15, 22
46. (2Z,4Z)-2-hydroxyhexa-2,4-dienoate + H2O => (S)-4-hydroxy-2-oxohexanoate (EC 4.2.1.132)
   enzyme: 2-hydroxyhexa-2,4-dienoate hydratase [Rhodococcus jostii], encoded by hsaE (Q0S817)
   enzyme: 2-hydroxyhexa-2,4-dienoate hydratase [Comamonas testosteroni], encoded by tesE (Q83VZ5)
   enzyme: 2-hydroxyhexa-2,4-dienoate hydratase [Mycobacterium tuberculosis], encoded by hsaE (I6XHH5)
   follows step 28
47. (S)-4-hydroxy-2-oxohexanoate <=> pyruvate + 1-propanal (EC 4.1.3.43)
   enzyme: 4-hydroxy-2-oxohexanoate aldolase [Mycobacterium tuberculosis], encoded by hsaF (Rv3534c); cofactors: Mn2+
   enzyme: 4-hydroxy-2-oxohexanoate aldolase [Comamonas testosteroni], encoded by tesG (Q83VZ3)
   enzyme: 4-hydroxy-2-oxohexanoate aldolase [Rhodococcus jostii], encoded by hsaF (RHA1_ro04535)

Genes (45): hsdD, choB, cyp142, fadD19, mcr, cyp125, FAA2, ChsE5, ChsE4, echA19, fadA5, ChsE3, ACAA1, POT1, chsE2, chsE1, chsH2, chsH1, ltp2, kstD1, kstD, tesH, kshA, ORF17, hsaA, hsaC, tesB, tesD, hsaD, fadD3, ipdF, fadE30, ipdC, echA20, ipdB, ipdA, fadA6, fadE32, pduP, hsaG, tesF, hsaE, tesE, hsaF, tesG

This is the pathway superpathway of cholesterol degradation II (cholesterol dehydrogenase)

Identifier: PWY-6947
Pathway class: Cholesterol Degradation
Sub-pathways: cholesterol degradation to androstenedione II (cholesterol dehydrogenase); androstenedione degradation I (aerobic)
Expected taxonomic range: Bacteria
Key reactions: cholesterol dehydrogenase
